Organism: Escherichia coli O81 (strain ED1a)

Member: Lipopolysaccharide core heptose(II)-phosphate phosphatase, gene ais (ECED1_2718), UniProt B7MXD4, EC 3.1.3.-
  Location: Periplasm
  Function: Catalyzes the dephosphorylation of heptose(II) of the outer membrane lipopolysaccharide core.
  Evidence for the pathway: by sequence model

Pathway: lipopolysaccharide metabolism (bacterial outer membrane biogenesis) in Escherichia coli O81 (strain ED1a).
